MNXR205152: reaction in the MetaNetX namespace

Reaction: 1,2-Diacylglycerol-Ld-Ps-Pool + H2O = Fatty-Acid-Ld-Ps-Pool + 1-Acylglycerol-Ld-Ps-Pool
Not balanced or not checked.
Compounds:
- 1,2-Diacylglycerol-Ld-Ps-Pool (MNXM1563669; vmhM:HC02058), C5H6O5*2, charge 0, SMILES [*]C(=O)OC[C@H](CO)OC([*])=O
- H2O (WATER; mnx:WATER), H2O, charge 0, SMILES [H]O[H]
- Fatty-Acid-Ld-Ps-Pool (MNXM1563677; vmhM:HC02068), CHO2*, charge 0, SMILES [*]C(=O)O
- 1-Acylglycerol-Ld-Ps-Pool (MNXM1563683; vmhM:HC02074), C4H7O4*, charge 0, SMILES [*]C(=O)OCC(O)CO

The same reaction in each source database:
- VMH HMR_0671: Water + 1,2-Diacylglycerol-Ld-Ps-Pool => 1-Acylglycerol-Ld-Ps-Pool + Fatty-Acid-Ld-Ps-Pool
